EC 1.14.13.111: methanesulfonate monooxygenase (NADH) (BRENDA)
Reaction: methanesulfonate + NADH + H+ + O2 = formaldehyde + NAD+ + sulfite + H2O
Class: Oxidoreductases > Acting on paired donors, with incorporation or reduction of molecular oxygen > With NADH or NADPH as one donor, and incorporation of one atom of oxygen into the other donor
Synonyms: methanesulfonic acid monooxygenase, MSA monooxygenase, MSAMO, Msm, MsmA
MetaCyc pathways: methanesulfonate degradation

Protein in Methylosulfonomonas methylovora: studied in [Kelly 1999, Reichenbecher 2000, Higgins 1979, de Marco 1999, Jamshad 2007]; msmA (Q9X404) (alpha-subunit of the hydroxylase) [Henriques 2015]
Natural substrates and products in Methylosulfonomonas methylovora: CH3SO3- + O2 + NADH + H+ -> formaldehyde + HSO3- + NAD+ + H2O (MSAMO is specifically induced during growth on methanesulfonate) [Reichenbecher 2000]; methanesulfonate + NADH + H+ + O2 -> formaldehyde + NAD+ + sulfite + H2O [Henriques 2015]
Substrates and products in Methylosulfonomonas methylovora: CH3SO3- + O2 + NADH + H+ -> formaldehyde + HSO3- + NAD+ + H2O [Reichenbecher 2000, Jamshad 2007]; CH3SO3- + O2 + NADH + H+ -> ? [Higgins 1979]
Cofactors in Methylosulfonomonas methylovora: flavin is absent in the two-component hydroxylase of methanesulfonic acid monooxygenase [Reichenbecher 2000]; NADH [Reichenbecher 2000, Higgins 1979, Jamshad 2007]
Metals and ions in Methylosulfonomonas methylovora: Iron (the ferredoxin component of the methanesulfonate monooxygenase and the hydroxylase component of methanesulfonate monooxygenase contain a Rieske [2Fe-2S] centre) [Kelly 1999]; Iron (presence of iron-sulfur centres. The two-component hydroxylase of methanesulfonic acid monooxygenase preparations containes 1 mol sulfide and 3 mol iron per mol alphabeta-monomer) [Reichenbecher 2000]; chromium, cobalt, copper, lead, nickel, molybdenum, tungsten and vanadium are not detected in two-component hydroxylase of methanesulfonic acid monooxygenase [Reichenbecher 2000]; Iron (the electron transfer protein (MsmC) of methanesulfonic acid monooxygenase contains an iron-sulfur center with spectral characteristics similar to those of other proteins containing Rieske [2Fe-2S] centers) [Higgins 1979]; Iron (the enzyme contains a two-component hydroxylase of the mononuclear-iron-center type. The large subunit of the hydroxylase (MsmA) contains a typical Rieske-type [2Fe2S] center with an unusual iron-binding motif. The reductase component (MsmD) possesses a typical chloroplast-like [2Fe2S] center) [de Marco 1999]; Iron (presence on an intact Rieske-iron sulfur centre in the hydroxylase component of methanesulfonate monooxygenase) [Jamshad 2007]; Fe2+ (two iron ions per enzyme molecule) [Henriques 2015]; [2Fe-2S] cluster (the predicted gene product of gene msmA reveals a unique sequence in the region associated to the Rieske-type [2Fe-2S] cluster, with a longer-than-usual 26-amino acid spacer between the two highly conserved cysteine-histidine groups in the CXH-Xn-CXXH conserved motif) [Henriques 2015]
Specific activity in Methylosulfonomonas methylovora: 0.88 µmol/min/mg [Reichenbecher 2000]
Function in Methylosulfonomonas methylovora: physiological function (the enzyme is responsible for splitting the C-S bond, catalyzing the first oxidative step of MSA to the central methylotrophic intermediate formaldehyde with the release of sulfite, which is subsequently oxidized to sulfate. Formaldehyde is assimilated through the serine cycle or fully oxidized to CO2 and H2O, in order to yield reducing power and energy) [Henriques 2015]
Localisation in Methylosulfonomonas methylovora: cytoplasm [Reichenbecher 2000, Henriques 2015]
Subunits in Methylosulfonomonas methylovora: 3 * 48000 + 3 * 20000, hydroxylase component of methanesulfonate monooxygenase consist of large (alpha) and small (beta) subunits, MALDI mass spectrometry. 2 * 13752, the ferredoxin component of methanesulfonate monooxygenase consists of 2 subunits, electron spray mass spectrometry. 1 * 38000, The reductase component of methanesulfonate monooxygenase is a single polypeptide of 38000 Da [Kelly 1999]; hexamer (3 * 43700 (MsmA) + 3 * 23000 (MsmB), two-component hydroxylase of methanesulfonic acid monooxygenase, SDS-PAGE) [Reichenbecher 2000]; 2 * 13748, electron transfer protein (MsmC) of methanesulfonic acid monooxygenase, calculated from sequence [Higgins 1979]; 2 * 13752, electron transfer protein (MsmC) of methanesulfonic acid monooxygenase, SDS-PAGE [Higgins 1979]; multicomponent enzyme contains a two-component hydroxylase of the mononuclear-iron-center type. The large subunit of the hydroxylase, MsmA (48473 Da calculated from sequence), contains a typical Rieske-type [2Fe2S] center with an unusual iron-binding motif. The small subunit of the hydroxylase, MsmB (20478 Da calculated from sequence). MsmC (13748 Da calculated from sequence) is the ferredoxin component, and MsmD (388520 Da calculated from sequence) is the reductase component [de Marco 1999]
Molecular weight in Methylosulfonomonas methylovora: 13752 Da (3 * 48000 + 3 * 20000, hydroxylase component of methanesulfonate monooxygenase consist of large (alpha) and small (beta) subunits, MALDI mass spectrometry. 2 * 13752, the ferredoxin component of methanesulfonate monooxygenase consists of 2 subunits, electron spray mass spectrometry. 1 * 38000, The reductase component of methanesulfonate monooxygenase is a single polypeptide of 38000 Da) [Kelly 1999]; 20000 Da (ferredoxin component of the methanesulfonate monooxygenase) [Kelly 1999]; 38000 Da (3 * 48000 + 3 * 20000, hydroxylase component of methanesulfonate monooxygenase consist of large (alpha) and small (beta) subunits, MALDI mass spectrometry. 2 * 13752, the ferredoxin component of methanesulfonate monooxygenase consists of 2 subunits, electron spray mass spectrometry. 1 * 38000, The reductase component of methanesulfonate monooxygenase is a single polypeptide of 38000 Da) [Kelly 1999]; 48000 Da (3 * 48000 + 3 * 20000, hydroxylase component of methanesulfonate monooxygenase consist of large (alpha) and small (beta) subunits, MALDI mass spectrometry. 2 * 13752, the ferredoxin component of methanesulfonate monooxygenase consists of 2 subunits, electron spray mass spectrometry. 1 * 38000, The reductase component of methanesulfonate monooxygenase is a single polypeptide of 38000 Da) [Kelly 1999]; 200000 Da (hydroxylase component of methanesulfonate monooxygenase, gel filtration) [Kelly 1999]; 23000 Da (3 * 43700 (MsmA) + 3 * 23000 (MsmB), two-component hydroxylase of methanesulfonic acid monooxygenase, SDS-PAGE) [Reichenbecher 2000]; 43700 Da (3 * 43700 (MsmA) + 3 * 23000 (MsmB), two-component hydroxylase of methanesulfonic acid monooxygenase, SDS-PAGE) [Reichenbecher 2000]; 209000 Da (two-component hydroxylase of methanesulfonic acid monooxygenase, gel filtration) [Reichenbecher 2000]; 13748 Da (2 * 13748, electron transfer protein (MsmC) of methanesulfonic acid monooxygenase, calculated from sequence) [Higgins 1979]; 13752 Da (2 * 13752, electron transfer protein (MsmC) of methanesulfonic acid monooxygenase, SDS-PAGE) [Higgins 1979]; 32000 Da (electron transfer protein (MsmC) of methanesulfonic acid monooxygenase, gel filtration) [Higgins 1979]
pI in Methylosulfonomonas methylovora: 3.9 (ferredoxin component of the methanesulfonate monooxygenase) [Kelly 1999]; 5.6 (beta-subunit of hydroxylase component of methanesulfonate monooxygenase) [Kelly 1999]; 6.5 (reductase component of methanesulfonate monooxygenase) [Kelly 1999]; 6.7 (alpha-subunit of hydroxylase component of methanesulfonate monooxygenase) [Kelly 1999]; 4.9 (two-component hydroxylase of methanesulfonic acid monooxygenase, chromatofocusing) [Reichenbecher 2000]; 3.9 (isoelectric focusing, electron transfer protein (MsmC) of methanesulfonic acid monooxygenase) [Higgins 1979]; 4 (pI calculated from sequence is 3.97, electron transfer protein (MsmC) of methanesulfonic acid monooxygenase) [Higgins 1979]; 3.9 (MsmC, ferredoxin component, calculated from sequence) [de Marco 1999]; 5.6 (MsmB, small subunit of hydroxylase component, calculated from sequence) [de Marco 1999]; 6.5 (MsmD, ferredoxin component, calculated from sequence) [de Marco 1999]; 6.7 (MsmA, small subunit of hydroxylase component, calculated from sequence) [de Marco 1999]
Crystal structure in Methylosulfonomonas methylovora: hanging drop vapour diffusion method, two-component hydroxylase (large subunit (MsmA) and small subunit (MsmB)) [Jamshad 2007]
Cloning in Methylosulfonomonas methylovora: cloning of the reductase encoded by the msmD gene. Cloning and overexpression of the msmD gene, encoding the reductase component, as a GST fusion protein results in the expression of a 65000 Da polypeptide matching the size of the GST protein plus the reductase protein when induced with isopropyl thio-beta-D-galactoside. The fusion between the two proteins is unstable, and purification by affinity chromatography is not possible [Reichenbecher 2000]; gene encoding the electron transfer protein (MsmC) of methanesulfonic acid monooxygenase [Higgins 1979]; expression in Escherichia coli. The four polypeptides comprising MSAMO are the products of the coordinated expression of an operon (msmABCD) [de Marco 1999]; gene msmA, DNA and amino acid sequence determination and analysis, sequence comparisons and phylogenetic analysis, recombinant expression in Escherichia coli strain DH5alpha [Henriques 2015]
Purification in Methylosulfonomonas methylovora: hydroxylase component of methanesulfonate monooxygenase, ferredoxin component of the methanesulfonate monooxygenase and reductase component of the methanesulfonate monooxygenase [Kelly 1999]; purification of two-component hydroxylase of methanesulfonic acid monooxygenase. Purification of the reductase component (MsmD) using a range of chromatographic techniques fails [Reichenbecher 2000]; electron transfer protein (MsmC) of methanesulfonic acid monooxygenase [Higgins 1979]; two-component hydroxylase (large subunit (MsmA) and small subunit (MsmB)) [Jamshad 2007]
Names used in Methylosulfonomonas methylovora: methanesulfonic acid monooxygenase [Reichenbecher 2000]; MSAMO [Reichenbecher 2000, Higgins 1979, de Marco 1999, Jamshad 2007, Henriques 2015]; MSA monooxygenase [de Marco 1999, Jamshad 2007]; methanesulfonate monooxygenase [Henriques 2015]; MsmA [Henriques 2015]

Protein in Marinosulfonomonas methylotropha: studied in [Baxter 2002]
Cofactors in Marinosulfonomonas methylotropha: FAD (within the sequence of MsmD an oxidoreductase FAD/NAD binding domain located toward the C-terminal end of the polypeptide is found) [Baxter 2002]
Subunits in Marinosulfonomonas methylotropha: x * 48373, large subunit of hydroxylase component (MsmA), + x * 20422, small subunit of hydroxylase component (MsmB), + x * 14126, ferredoxin component (MsmC), + x * 40106, reductase component (MsmD), calculated from sequence [Baxter 2002]
Molecular weight in Marinosulfonomonas methylotropha: 14126 Da (x * 48373, large subunit of hydroxylase component (MsmA), + x * 20422, small subunit of hydroxylase component (MsmB), + x * 14126, ferredoxin component (MsmC), + x * 40106, reductase component (MsmD), calculated from sequence) [Baxter 2002]; 20422 Da (x * 48373, large subunit of hydroxylase component (MsmA), + x * 20422, small subunit of hydroxylase component (MsmB), + x * 14126, ferredoxin component (MsmC), + x * 40106, reductase component (MsmD), calculated from sequence) [Baxter 2002]; 40106 Da (x * 48373, large subunit of hydroxylase component (MsmA), + x * 20422, small subunit of hydroxylase component (MsmB), + x * 14126, ferredoxin component (MsmC), + x * 40106, reductase component (MsmD), calculated from sequence) [Baxter 2002]; 48373 Da (x * 48373, large subunit of hydroxylase component (MsmA), + x * 20422, small subunit of hydroxylase component (MsmB), + x * 14126, ferredoxin component (MsmC), + x * 40106, reductase component (MsmD), calculated from sequence) [Baxter 2002]
pI in Marinosulfonomonas methylotropha: 4 (MsmC, ferredoxin component, calculated from sequence) [Baxter 2002]; 5.1 (MsmD, reductase component, calculated from sequence) [Baxter 2002]; 5.8 (MsmA, large subunit of hydroxylase component, calculated from sequence) [Baxter 2002]; 6 (MsmB, small subunit of hydroxylase component, calculated from sequence) [Baxter 2002]
Cloning in Marinosulfonomonas methylotropha: msm gene cluster. Development of functional gene probes centered around the unique Rieske center encoding region of msmA which can be used to detect the presence of methanesulfonate-utilizing bacteria in the environment [Baxter 2002]
Names used in Marinosulfonomonas methylotropha: Msm [Baxter 2002]

Protein in Afipia felis: strains 25E1 and RD1 [Moosvi 2005a]; msmA (A4L9N9) (methanesulfonate monooxygenase hydroxylase alpha subunit) [Moosvi 2005b]
Substrates and products in Afipia felis: CH3SO3- + O2 + NADH + H+ -> ? (no significant methanesulfonate monooxygenase activity can be detected when NADPH replaces NADH) [Moosvi 2005a]; methanesulfonate + NADH + H+ + O2 -> formaldehyde + NAD+ + sulfite + H2O [Moosvi 2005b]
Cofactors in Afipia felis: NADH [Moosvi 2005a, Moosvi 2005b]
Metals and ions in Afipia felis: Fe2+ (0.1 mM, stimulates) [Moosvi 2005a]
Activators (+) in Afipia felis: FAD (0.004 mM, stimulates) [Moosvi 2005a]; FAD (adding 4 mM FAD and 100 mM ferrous ions stimulates) [Moosvi 2005b]
Specific activity in Afipia felis: 23 µmol/min/mg (strain 25E1, pH 7.0, 30°C) [Moosvi 2005b]; 31 µmol/min/mg (strain 25E1, presence of FAD, ferrous ions and KCN, pH 7.0, 30°C) [Moosvi 2005b]
Function in Afipia felis: physiological function (all strains isolated grow with methanesulfonate as sole carbon substrate) [Moosvi 2005b]
Names used in Afipia felis: MSAMO [Moosvi 2005a]; MsmA [Moosvi 2005b]

Protein in Candidatus Filomicrobium marinum: A0A0D6JGB8, A0A0G2RHR1 (A0A0D6JGB8: alpha-subunit of the hydroxylase; from ocean surface water sample collected roughly 5 Km off the coast of Matosinhos, Portugal; A0A0G2RHR1: from ocean surface water sample collected roughly 5 Km off the coast of Matosinhos, Portugal) [Henriques 2015]
Natural substrates and products in Candidatus Filomicrobium marinum: methanesulfonate + NADH + H+ + O2 -> formaldehyde + NAD+ + sulfite + H2O [Henriques 2015]
Metals and ions in Candidatus Filomicrobium marinum: Fe2+ (two iron ions per enzyme molecule) [Henriques 2015]
Function in Candidatus Filomicrobium marinum: evolution (the two msm operons in Filomicrobium sp. strains Y and W are divergently transcribed, like in Methylosulfonomonas methylovora str. M2) [Henriques 2015]; physiological function (the enzyme is responsible for splitting the C-S bond, catalyzing the first oxidative step of MSA to the central methylotrophic intermediate formaldehyde with the release of sulfite, which is subsequently oxidized to sulfate. Formaldehyde is assimilated through the serine cycle or fully oxidized to CO2 and H2O, in order to yield reducing power and energy) [Henriques 2015]
Localisation in Candidatus Filomicrobium marinum: cytoplasm [Henriques 2015]
Cloning in Candidatus Filomicrobium marinum: gene msmA, DNA and amino acid sequence determination and analysis, sequence comparisons and phylogenetic analysis, recombinant expression in Escherichia coli strain DH5alpha [Henriques 2015]
Names used in Candidatus Filomicrobium marinum: methanesulfonate monooxygenase [Henriques 2015]; MSAMO [Henriques 2015]; MsmA [Henriques 2015]

Protein in Hyphomicrobium sp. P2: A0A0G2RHB5 [Henriques 2015]
Natural substrates and products in Hyphomicrobium sp. P2: methanesulfonate + NADH + H+ + O2 -> formaldehyde + NAD+ + sulfite + H2O [Henriques 2015]
Metals and ions in Hyphomicrobium sp. P2: Fe2+ (two iron ions per enzyme molecule) [Henriques 2015]
Function in Hyphomicrobium sp. P2: physiological function (the enzyme is responsible for splitting the C-S bond, catalyzing the first oxidative step of MSA to the central methylotrophic intermediate formaldehyde with the release of sulfite, which is subsequently oxidized to sulfate. Formaldehyde is assimilated through the serine cycle or fully oxidized to CO2 and H2O, in order to yield reducing power and energy) [Henriques 2015]
Localisation in Hyphomicrobium sp. P2: cytoplasm [Henriques 2015]
Cloning in Hyphomicrobium sp. P2: gene msmA, DNA and amino acid sequence determination and analysis, sequence comparisons and phylogenetic analysis, recombinant expression in Escherichia coli strain DH5alpha [Henriques 2015]
Names used in Hyphomicrobium sp. P2: methanesulfonate monooxygenase [Henriques 2015]; MSAMO [Henriques 2015]; MsmA [Henriques 2015]

Protein in Methylobacterium sp. P1: A0A0G2RG68 [Henriques 2015]
Natural substrates and products in Methylobacterium sp. P1: methanesulfonate + NADH + H+ + O2 -> formaldehyde + NAD+ + sulfite + H2O [Henriques 2015]
Metals and ions in Methylobacterium sp. P1: Fe2+ (two iron ions per enzyme molecule) [Henriques 2015]
Function in Methylobacterium sp. P1: physiological function (the enzyme is responsible for splitting the C-S bond, catalyzing the first oxidative step of MSA to the central methylotrophic intermediate formaldehyde with the release of sulfite, which is subsequently oxidized to sulfate. Formaldehyde is assimilated through the serine cycle or fully oxidized to CO2 and H2O, in order to yield reducing power and energy) [Henriques 2015]
Localisation in Methylobacterium sp. P1: cytoplasm [Henriques 2015]
Cloning in Methylobacterium sp. P1: gene msmA, DNA and amino acid sequence determination and analysis, sequence comparisons and phylogenetic analysis, recombinant expression in Escherichia coli strain DH5alpha [Henriques 2015]
Names used in Methylobacterium sp. P1: methanesulfonate monooxygenase [Henriques 2015]; MSAMO [Henriques 2015]; MsmA [Henriques 2015]

Protein in Methylobacterium sp. RD4.1: A0A0G2RI26 [Henriques 2015]
Natural substrates and products in Methylobacterium sp. RD4.1: methanesulfonate + NADH + H+ + O2 -> formaldehyde + NAD+ + sulfite + H2O [Henriques 2015]
Metals and ions in Methylobacterium sp. RD4.1: Fe2+ (two iron ions per enzyme molecule) [Henriques 2015]
Function in Methylobacterium sp. RD4.1: physiological function (the enzyme is responsible for splitting the C-S bond, catalyzing the first oxidative step of MSA to the central methylotrophic intermediate formaldehyde with the release of sulfite, which is subsequently oxidized to sulfate. Formaldehyde is assimilated through the serine cycle or fully oxidized to CO2 and H2O, in order to yield reducing power and energy) [Henriques 2015]
Localisation in Methylobacterium sp. RD4.1: cytoplasm [Henriques 2015]
Cloning in Methylobacterium sp. RD4.1: gene msmA, DNA and amino acid sequence determination and analysis, sequence comparisons and phylogenetic analysis, recombinant expression in Escherichia coli strain DH5alpha [Henriques 2015]
Names used in Methylobacterium sp. RD4.1: methanesulfonate monooxygenase [Henriques 2015]; MSAMO [Henriques 2015]; MsmA [Henriques 2015]

Protein in Methylosulfonomonas methylovora M2: studied in [Reichenbecher 2000, Higgins 1979, de Marco 1999, Jamshad 2007]; msmA (Q9X404) (alpha-subunit of the hydroxylase) [Henriques 2015]
Natural substrates and products in Methylosulfonomonas methylovora M2: CH3SO3- + O2 + NADH + H+ -> formaldehyde + HSO3- + NAD+ + H2O (MSAMO is specifically induced during growth on methanesulfonate) [Reichenbecher 2000]; methanesulfonate + NADH + H+ + O2 -> formaldehyde + NAD+ + sulfite + H2O [Henriques 2015]
Substrates and products in Methylosulfonomonas methylovora M2: CH3SO3- + O2 + NADH + H+ -> formaldehyde + HSO3- + NAD+ + H2O [Reichenbecher 2000, Jamshad 2007]; CH3SO3- + O2 + NADH + H+ -> ? [Higgins 1979]

Protein in Candidatus Filomicrobium marinum W: A0A0G2RHR1 (from ocean surface water sample collected roughly 5 Km off the coast of Matosinhos, Portugal) [Henriques 2015]
Natural substrates and products in Candidatus Filomicrobium marinum W: methanesulfonate + NADH + H+ + O2 -> formaldehyde + NAD+ + sulfite + H2O [Henriques 2015]

Protein in Candidatus Filomicrobium marinum Y: A0A0D6JGB8 (alpha-subunit of the hydroxylase; from ocean surface water sample collected roughly 5 Km off the coast of Matosinhos, Portugal) [Henriques 2015]
Natural substrates and products in Candidatus Filomicrobium marinum Y: methanesulfonate + NADH + H+ + O2 -> formaldehyde + NAD+ + sulfite + H2O [Henriques 2015]

Protein in Marinosulfonomonas methylotropha TR3: studied in [Baxter 2002]

References:
[Baxter 2002] Baxter, N.J.; Scanlan, J.; de Marco, P.; Wood, A.P.; Murrell, J.C. Duplicate copies of genes encoding methanesulfonate monooxygenase in Marinosulfonomonas methylotropha strain TR3 and detection of methanesulfonate utilizers in the environment (2002), Appl. Environ. Microbiol., 68, 289-296.
[Kelly 1999] Kelly, D.P.; Murrell, J.C. Microbial metabolism of methanesulfonic acid (1999), Arch. Microbiol., 172, 341-348.
[Moosvi 2005a] Moosvi, S.A.; Pacheco, C.C.; McDonald, I.R.; De Marco, P.; Pearce, D.A.; Kelly, D.P.; Wood, A.P. Isolation and properties of methanesulfonate-degrading Afipia felis from Antarctica and comparison with other strains of A. felis (2005), Environ. Microbiol., 7, 22-23.
[Reichenbecher 2000] Reichenbecher, W.; Murrell, J.C. Purification and partial characterization of the hydroxylase component of the methanesulfonic acid mono-oxygenase from Methylosulfonomonas methylovora strain M2 (2000), Eur. J. Biochem., 267, 4763-4769.
[Higgins 1979] Higgins, T.P.; de Marco, P.; Murrell, J.C. Purification and molecular characterization of the electron transfer protein of methanesulfonic acid monooxygenase (1979), J. Bacteriol., 179, 1974-1979.
[de Marco 1999] de Marco, P.; Moradas-Ferreira, P.; Higgins, T.P.; McDonald, I.; Kenna, E.M.; Murrell, J.C. Molecular analysis of a novel methanesulfonic acid monooxygenase from the methylotroph Methylosulfonomonas methylovora (1999), J. Bacteriol., 181, 2244-2251.
[Jamshad 2007] Jamshad, M.; Murrell, J.C.; Fueloep, V. Purification and crystallization of the hydroxylase component of the methanesulfonate monooxygenase from Methylosulfonomonas methylovora strain M2 (2007), Protein Expr. Purif., 52, 472-477.
[Moosvi 2005b] Moosvi, S.A.; Pacheco, C.C.; McDonald, I.R.; De Marco, P.; Pearce, D.A.; Kelly, D.P.; Wood, A.P. Isolation and properties of methanesulfonate-degrading Afipia felis from Antarctica and comparison with other strains of A. felis (2005), Environ. Microbiol., 7, 22-33.
[Henriques 2015] Henriques, A.C.; De Marco, P. Methanesulfonate (MSA) catabolic genes from marine and estuarine bacteria (2015), PLoS ONE, 10, e0125735 .